IL-1, IL-36, IL-37, and IL-38 receptors and intracellular signaling
IL-36, IL-37, and IL-38 Cytokines in Skin and Joint Inflammation: A Comprehensive Review of Their Therapeutic Potential. Marie-Astrid Boutet, et al. Int J Mol Sci. 2019 Mar;20(6):1257. PMC6470667, F1

Overview of the IL-1, IL-36, IL-37, and IL-38 receptors and intracellular signaling. IL-1β binds the IL-1R1 receptor. Activated IL-1R1 recruits the IL-1RAcP common subunit and enables MyD88 to form a complex of signalization with IRAK and TRAF, which leads in turn to the phosphorylation/activation of the downstream signaling. A counter-regulatory pathway is represented by IL-1β binding its decoy receptor IL-1R2 (membrane-bound or soluble) (not shown). IL-36α, β, and γ bind to the IL-1Rrp2 and recruit the common subunit IL-1RAcP, inducing similar downstream signaling cascades as IL-1β. IL-37 binds IL-18Rα, which recruits IL-1R8 instead of the usual IL-18Rβ, causing sequestration of Myd88 and transduction of a weak signal because of the IL-1R8 mutated intracellular domain. IL-38 might be able to bind IL-1R1, IL-1Rrp2 and/or IL-1RAPL1 but further studies need to confirm its preferential intracellular mechanism of action. IL1R = IL-1 Receptor; IL-1RAcp = IL-1 Receptor Accessory Protein; IL-1RAPL1 = IL-1 Receptor Accessory Protein Like 1; IL-1Rrp2 (or IL-1RL2) = IL-1 Receptor Like 2; MyD88 = Myeloid Differentiation Primary Response Protein 88; IRAK = IL-1R-Associated Kinase; TRAF = TNF Receptor-Associated Factor; JNK = Jun N-terminal Kinase; AP1 = Activator Protein 1; NFκB = Nuclear Factor-kappa B; MAPK = Mitogen-Activated Protein Kinases.

Possible Homo sapiens genes, matched automatically to the figure's text: IL36A, IL36B, IL1B, IL1R1, IL1RAPL1, MYD88, IRAK4, IRAK1, SMAD3, TRAF6
